Pathway: L-threonine biosynthesis
Organism: Streptococcus pneumoniae (strain ATCC 700669 / Spain 23F-1)

Class: Amino-acid biosynthesis

Sub-pathway: L-threonine from L-aspartate
Step 4 of 5: Homoserine kinase, gene thrB (SPN23F13260), UniProt B8ZKK9, EC 2.7.1.39
  L-homoserine + ATP = O-phospho-L-homoserine + ADP + H(+) [RHEA:13985]
  Location: Cytoplasm
  Function: Catalyzes the ATP-dependent phosphorylation of L-homoserine to L-homoserine phosphate.
  Evidence for the pathway: by sequence model
